Transport systems of one family in the Transporter Classification Database (Porters (uniporters, symporters, antiporters)).

Substrates: phospholipid, drug
  Proteins: GLTP (Q9NZD2) - Glycolipid transfer protein - Homo sapiens (Human); VAPA (Q9P0L0) - Vesicle-associated membrane protein-associated protein A - Homo sapiens (Human) - 1 TMS
  Structures: 2RR3

Name of this entry: Family 2.A.138 (TC 2.A.138).